ASB15
Organism: Homo sapiens
Identifier: Q8WXK1
Protein name: Ankyrin repeat and SOCS box protein 15

Regulation collected from pathway and interaction resources:
1. AR (Androgen receptor) regulates transcription of ASB15 [HTRIdb; PMID 20610535]

Intercellular roles and location: intracellular